Type: synthetic organic

Targets:
1. ABCB1 [ABCB1] (inhibitor, inhibition; pKi 7.4; human; PMID 12636153)
2. ABCG2 [ABCG2] (inhibitor, inhibition; pIC50 6.7; human; PMID 24900683)
3. ABCG2 [ABCG2] (inhibitor, inhibition; pIC50 6.9; human; PMID 21570282)

Ligand: elacridar